Pathway: 1-deoxy-D-xylulose 5-phosphate biosynthesis
Organism: Actinobacillus pleuropneumoniae serotype 7 (strain AP76)

Class: Metabolic intermediate biosynthesis

Sub-pathway: 1-deoxy-D-xylulose 5-phosphate from D-glyceraldehyde 3-phosphate and pyruvate
Step 1 of 1: 1-deoxy-D-xylulose-5-phosphate synthase, gene dxs (APP7_0210), UniProt B3H050, EC 2.2.1.7
  D-glyceraldehyde 3-phosphate + pyruvate + H(+) = 1-deoxy-D-xylulose 5-phosphate + CO2 [RHEA:12605]
  Cofactors: Mg(2+), thiamine diphosphate
  Evidence for the pathway: by sequence model
